Drug: Keishibukuryogankayokuinin
KEGG drug D06950
Also called: Keishibukuryoganyokuinin

[Properties]
* Component: Coix seed, Cinnamon bark, Peony root, Peach kernel, Poria sclerotium, Moutan bark

[Efficacy]
* Analgesic, Anti-inflammatory, Antivertigo, Emmenagogue, Pus discharge

[Classification]
* Therapeutic category of drugs in Japan > 5  Crude drugs and Chinese medicine formulations > 52  Traditional Chinese medicines > 520  Traditional Chinese medicines > 5200  Traditional Chinese medicines
* Classification of Japanese OTC drugs > Kampo preparations > 78 Kampo formulas (210 formulas)
* Risk category of Japanese OTC drugs > Second-class OTC drugs > TCM formulas > Keishibukuryogankayokuinin
* Traditional Chinese Medicine in Japan > Formulas > Formulas for blood > Formulas for removing blood stasis

[Comment]
* Therapeutic category: 5200
* Product: D06950<JP>

[Cross-references]
* PubChem: 51091292
